MNXR194687: reaction in the MetaNetX namespace

Reaction: S-adenosyl-L-homocysteine + soppiline A + 9 CO2 + 13 NADP(+) + 10 CoA + 7 H2O = acetyl-CoA + 9 malonyl-CoA + S-adenosyl-L-methionine + 20 H(+) + 13 NADPH
Mass and charge balanced.
Compounds:
- S-adenosyl-L-homocysteine (MNXM1102167; chebi:57856), C14H20N6O5S, charge 0, SMILES NC1=NC=NC2=C1N=CN2[C@@H]1O[C@H](CSCC[C@H]([NH3+])C(=O)[O-])[C@@H](O)[C@H]1O
- soppiline A (MNXM1128785; chebi:167558), C21H33O3, charge -1, SMILES C/C=C(\C)CCCCCCC/C=C\C=C\C=C/C[C@@H](O)CC(=O)[O-]
- CO2 (MNXM13; chebi:16526), CO2, charge 0, SMILES O=C=O
- NADP(+) (MNXM5; chebi:58349), C21H25N7O17P3, charge -3, SMILES NC(=O)C1=CC=C[N+]([C@@H]2O[C@H](COP(=O)([O-])OP(=O)([O-])OC[C@H]3O[C@@H](N4C=NC5=C4N=CN=C5N)[C@H](OP(=O)([O-])[O-])[C@@H]3O)[C@@H](O)[C@H]2O)=C1
- CoA (MNXM727276; chebi:57287), C21H32N7O16P3S, charge -4, SMILES CC(C)(COP(=O)([O-])OP(=O)([O-])OC[C@H]1O[C@@H](N2C=NC3=C2N=CN=C3N)[C@H](O)[C@@H]1OP(=O)([O-])[O-])[C@@H](O)C(=O)NCCC(=O)NCCS
- H2O (WATER; mnx:WATER), H2O, charge 0, SMILES [H]O[H]
- acetyl-CoA (MNXM1104266; chebi:57288), C23H34N7O17P3S, charge -4, SMILES CC(=O)SCCNC(=O)CCNC(=O)[C@H](O)C(C)(C)COP(=O)([O-])OP(=O)([O-])OC[C@H]1O[C@@H](N2C=NC3=C2N=CN=C3N)[C@H](O)[C@@H]1OP(=O)([O-])[O-]
- malonyl-CoA (MNXM1106093; chebi:57384), C24H33N7O19P3S, charge -5, SMILES CC(C)(COP(=O)([O-])OP(=O)([O-])OC[C@H]1O[C@@H](N2C=NC3=C2N=CN=C3N)[C@H](O)[C@@H]1OP(=O)([O-])[O-])[C@@H](O)C(=O)NCCC(=O)NCCSC(=O)CC(=O)[O-]
- S-adenosyl-L-methionine (MNXM1363767; chebi:59789), C15H23N6O5S, charge 1, SMILES C[S+](CC[C@H]([NH3+])C(=O)[O-])C[C@H]1O[C@@H](N2C=NC3=C2N=CN=C3N)[C@H](O)[C@@H]1O
- H(+) (MNXM1; mnx:PROTON), H, charge 1, SMILES [H+]
- NADPH (MNXM738702; chebi:57783), C21H26N7O17P3, charge -4, SMILES NC(=O)C1=CN([C@@H]2O[C@H](COP(=O)([O-])OP(=O)([O-])OC[C@H]3O[C@@H](N4C=NC5=C4N=CN=C5N)[C@H](OP(=O)([O-])[O-])[C@@H]3O)[C@@H](O)[C@H]2O)C=CC1

The same reaction in each source database:
- Rhea 66908: 9 malonyl-CoA + acetyl-CoA + S-adenosyl-L-methionine + 13 NADPH + 20 H(+) = soppiline A + S-adenosyl-L-homocysteine + 9 CO2 + 13 NADP(+) + 10 CoA + 7 H2O
